Inhibition of arachidonic acid metabolic pathway by resveratrol
Anti-Inflammatory Action and Mechanisms of Resveratrol. Tiantian Meng, et al. Molecules. 2021 Jan;26(1):229. PMC7796143, F2

Inhibition of arachidonic acid metabolic pathway by resveratrol. Key abbreviations: COX, cyclooxygenase; PGD2, prostaglandin D2; PGE2, prostaglandin E2; PGI2, prostaglandin I2; TXA2, thromboxane A2.
